Reaction: FMNH2 + 3 H(+) + nitrilotriacetate + O2 = FMN + aminodiacetate + glyoxylate + H2O
Mass and charge balanced.
Compounds:
- FMNH2 (MNXM1107623; chebi:57618), C17H21N4O9P, charge -2, SMILES CC1=C(C)C=C2C(=C1)NC1=C(NC(=O)NC1=O)N2C[C@H](O)[C@H](O)[C@H](O)COP(=O)([O-])[O-]
- H(+) (MNXM1; mnx:PROTON), H, charge 1, SMILES [H+]
- nitrilotriacetate (MNXM5852; chebi:25548), C6H6NO6, charge -3, SMILES O=C([O-])CN(CC(=O)[O-])CC(=O)[O-]
- O2 (MNXM735438; chebi:15379), O2, charge 0, SMILES O=O
- FMN (MNXM1364147; chebi:17621), C17H21N4O9P, charge 0, SMILES CC1=C(C)C=C2C(=C1)N=C1C(=O)NC(=O)N=C1N2C[C@H](O)[C@H](O)[C@H](O)COP(=O)(O)O
- aminodiacetate (MNXM5057; chebi:62745), C4H6NO4, charge -1, SMILES O=C([O-])C[NH2+]CC(=O)[O-]
- glyoxylate (MNXM69; chebi:36655), C2HO3, charge -1, SMILES O=CC(=O)[O-]
- H2O (WATER; mnx:WATER), H2O, charge 0, SMILES [H]O[H]

The same reaction in each source database:
- KEGG: Nitrilotriacetic acid + Reduced FMN + Oxygen <=> Iminodiacetate + Glyoxylate + FMN + H2O
- ModelSEED: O2 + FMNH2 + Triglycollamic acid = H2O + Glyoxalate + FMN + Iminodiacetate

Names: nitrilotriacetate,FMNH2:oxygen oxidoreductase (glyoxylate-forming); R09798; nitrilotriacetate monooxygenase
EC numbers: 1.14.14.10 (nitrilotriacetate monooxygenase)
Source identifiers: KEGG R09798, ModelSEED rxn16639
MetaNetX MNXR198730
